Overview of phosphatidylinositol-3-kinase (PI3K)/AKT/mTOR signaling pathway and inhibitors
The Role of mTOR Signaling as a Therapeutic Target in Cancer. Nadezhda V. Popova, et al. Int J Mol Sci. 2021 Feb;22(4):1743. PMC7916160, F2

The overview of phosphatidylinositol-3-kinase (PI3K)/AKT/mTOR signaling pathway and inhibitors.

Automatic matches of the figure's words to Homo sapiens gene names (unchecked): IRS1, PDK1, PTEN, RHEB, EIF4E
